Kinetic measurements of one enzymatic reaction
Rhodococcus erythropolis: monocyclic monoterpene ketone monooxygenase (EC 1.14.13.105), P82679. Source: Purification and characterization of a Baeyer-Villiger mono-oxygenase from Rhodococcus erythropolis DCL14 involved in three different monocyclic monoterpene degradation pathways (PMID 10769172).
  forward direction; rate law Michaelis-Menten; pH 9.5, 30 °C; kcat 3.9 s^-1, kcat/Km((4R)-Dihydrocarvone) 3e+04 M^-1 s^-1, concentration(unknown compound) 0.04 mg/ml, Km((4R)-Dihydrocarvone) 0.00013 M, concentration(NADPH) 0.0002 M, concentration((4R)-Dihydrocarvone) 5e-05 to 0.001 M
  forward direction; rate law Michaelis-Menten; pH 9.5, 30 °C; concentration((4R)-Dihydrocarvone) 0.001 M, concentration(NADPH) 0 to 0.0002 M, concentration(unknown compound) 0.04 mg/ml, Km(NADPH) 3.8e-05 M
  forward direction; inhibited by ATP; rate law Competitive inhibition; pH 9.5, 30 °C; concentration(NADPH) 0.0002 M, concentration((4R)-Dihydrocarvone) 0.001 M, Ki(ATP) 0.0095 M

Reaction: H+ + NADPH + O2 + (4R)-Dihydrocarvone <-> H2O + NADP+ + (4R,7R)-4-Isopropenyl-7-methyl-2-oxo-oxepanone (SABIO-RK)